Pathway: UMP biosynthesis via salvage pathway
Organism: Thermotoga neapolitana (strain ATCC 49049 / DSM 4359 / NBRC 107923 / NS-E)

Class: Pyrimidine metabolism

Sub-pathway: UMP from uracil
Step 1 of 1: Uracil phosphoribosyltransferase, gene upp (CTN_1863), UniProt B9KAQ6, EC 2.4.2.9
  UMP + diphosphate = 5-phospho-alpha-D-ribose 1-diphosphate + uracil [RHEA:13017]
  Cofactors: Mg(2+)
  Regulation: Allosterically activated by GTP.
  Function: Catalyzes the conversion of uracil and 5-phospho-alpha-D-ribose 1-diphosphate (PRPP) to UMP and diphosphate.
  Evidence for the pathway: by sequence model
